Organism: Homo sapiens

Regulation collected from pathway and interaction resources:
- TBK1 (Serine/threonine-protein kinase TBK1) activates [this gene product] [BioGRID, Cui2007, HINT, HPRD, InnateDB, IntAct, KEGG, KEGG-MEDICUS, Lit-BM-17, Macrophage, PhosphoNetworks, PhosphoPoint, PhosphoSite, REACH, RLIMS-P, SIGNOR, SPIKE, Sparser, Wang, iPTMnet, phosphoELM; PMID 33637958, 12692549, 12702806, 14679297, 15367631, 15695821, 15749911, 15841462, 16155125, 16281057, 17018283, 17599067, 18583960, 18818105, 19153231, 19380580, 19656901, 20628368, 21903422, 22072751, 23028469, 24807708, 25636800, 25803835, 28346439, 16394098, 14703513, 17526488, 9463386, 18636086, 22079989, 22388039, 15210742, 16127453, 16199137, 16625202, 16914100, 17618271, 17706453, 9566918, 12524442, 16306043, 16699525, 18356163, 18440553, 19893624, 20170763, 22810896, 23478265, 24056301, 24371060, 24396068, 26811330, 27125670, 28618271, 30496178, 30842273, 32351706, 33411856, 33990776, 34379517, 19211767, 20532218, 22750291, 22904301, 23746807, 24549848, 27548204, 28159912, 29800227, 31882361, 33476576, 33640867, 33710283, 33976210, 24622840, 16380379]
- IKBKE (Inhibitor of nuclear factor kappa-B kinase subunit epsilon) activates [this gene product] [BEL-Large-Corpus, Cui2007, HINT, HPRD, InnateDB, KEGG, Macrophage, PhosphoPoint, PhosphoSite, REACH, SIGNOR, SPIKE, Sparser, Wang, iPTMnet, phosphoELM; PMID 12692549, 12702806, 14679297, 15367631, 16281057, 18818105, 19153231, 19380580, 22072751, 28346439, 15695821, 24396068, 14703513, 17526488, 9463386, 15210742, 16127453, 16199137, 16625202, 16914100, 17706453, 9566918, 15212693, 18440553, 20532218, 24722368, 29800227, 16380379]
- IFNB1 (Interferon beta) acts on [this gene product] [HINT, REACH; PMID 10848607, 15664995, 16984921, 17035306, 17560375, 18781139, 19152337, 19349300, 20581830, 22750291]
- IKBKB (Inhibitor of nuclear factor kappa-B kinase subunit beta) activates [this gene product] [PhosphoSite, Wang, iPTMnet; PMID 14703513, 16914100, 18272581, 19153595, 20604809, 25070846, 27992402, 9566918]
- IRF7 (Interferon regulatory factor 7) acts on [this gene product] [ELM, HINT, HPRD, InnateDB, Macrophage, REACH; PMID 10893229, 15743772, 11162841, 15664995, 18617992, 9660935, 27548204]
- MAVS (Mitochondrial antiviral-signaling protein) activates (majority of sources) or inhibits [this gene product] [HINT, HPRD, InnateDB, Macrophage, REACH, SIGNOR, Wang; PMID 16153868, 21903422, 25636800, 27302953, 33110251, 17020950, 22750291]
- AKT3 (RAC-gamma serine/threonine-protein kinase) acts on [this gene product] [PhosphoSite, REACH, Sparser; PMID 10920266, 17526488, 31882361, 9463386, 33710283, 33976210]
- STING1 (Stimulator of interferon genes protein) activates [this gene product] [HINT, InnateDB, Sparser, Wang; PMID 18818105, 24622840, 27302953, 22394562, 31980485]
- TICAM1 (TIR domain-containing adapter molecule 1) activates [this gene product] [HINT, HPRD, InnateDB, KEGG, Sparser, Wang; PMID 14739303, 27302953, 12471095, 16281057, 29786074]
- ISG15 (Ubiquitin-like protein ISG15) acts on [this gene product] [HINT, REACH; PMID 15764595, 20357099, 32726803, 20035788]
- RIGI (Antiviral innate immune response receptor RIG-I) activates [this gene product] [HINT, InnateDB, REACH, Sparser, Wang; PMID 16153868, 20357099, 26811330, 28346439]
- STK4 (Serine/threonine-protein kinase 4) acts on [this gene product] [PhosphoSite, REACH, Sparser; PMID 29597279, 31225446, 32174922]
- GSK3A (Glycogen synthase kinase-3 alpha) acts on [this gene product] [PhosphoSite; PMID 23685991, 29358709]
- MAP3K2 (Mitogen-activated protein kinase kinase kinase 2) acts on [this gene product] [PhosphoSite, REACH, Sparser; PMID 31871860, 32203193]
- MAP3K8 (Mitogen-activated protein kinase kinase kinase 8) acts on [this gene product] [PhosphoSite; PMID 20511230, 24275658]
- PIN1 (Peptidyl-prolyl cis-trans isomerase NIMA-interacting 1) inhibits [this gene product] [HINT, InnateDB, KEGG, SIGNOR, Wang; PMID 16699525, 19265157]
- TICAM2 (TIR domain-containing adapter molecule 2) acts on [this gene product] [HPRD, Sparser; PMID 14517278, 29786074]
- ABL1 (Tyrosine-protein kinase ABL1) activates [this gene product] [PhosphoSite, REACH, SIGNOR; PMID 30842273]
- ABL2 (Tyrosine-protein kinase ABL2) activates [this gene product] [PhosphoSite, SIGNOR; PMID 30842273]
- DHX58 (ATP-dependent RNA helicase DHX58) inhibits [this gene product] [Macrophage; PMID 17020950]
- DUSP10 (Dual specificity protein phosphatase 10) inhibits [this gene product] [SIGNOR; PMID 26305722]
- GLRX (Glutaredoxin-1) activates [this gene product] [SPIKE; PMID 18309294]
- GSK3B (Glycogen synthase kinase-3 beta) activates [this gene product] [PhosphoSite, SIGNOR; PMID 23685991]
- KPNA2 (Importin subunit alpha-1) activates [this gene product] [SIGNOR; PMID 32979938]
- MAPK8 (Mitogen-activated protein kinase 8) activates [this gene product] [InnateDB, PhosphoSite, RLIMS-P, SIGNOR, iPTMnet; PMID 19153595]
- MAPK9 (Mitogen-activated protein kinase 9) acts on [this gene product] [InnateDB, iPTMnet; PMID 19153595]
- NSD3 (Histone-lysine N-methyltransferase NSD3) activates [this gene product] [SIGNOR; PMID 29101251]
- PIAS4 (E3 SUMO-protein ligase PIAS4) inhibits [this gene product] [HPRD, InnateDB, SPIKE, Wang; PMID 15251447]
- PPM1A (Protein phosphatase 1A) inhibits [this gene product] [SIGNOR; PMID 27419230]
- PPP2CA (Serine/threonine-protein phosphatase 2A catalytic subunit alpha isoform) inhibits [this gene product] [SIGNOR; PMID 24726876]
- PRKDC (DNA-dependent protein kinase catalytic subunit) activates [this gene product] [PhosphoSite, SIGNOR, iPTMnet; PMID 11867762]
- PTEN (Phosphatidylinositol 3,4,5-trisphosphate 3-phosphatase and dual-specificity protein phosphatase PTEN) activates [this gene product] [SIGNOR; PMID 32394474]
- RBCK1 (RanBP-type and C3HC4-type zinc finger-containing protein 1) inhibits [this gene product] [InnateDB, SIGNOR; PMID 18711448]
- RELA (Transcription factor p65) activates [this gene product] [HPRD, Wang; PMID 14557267]
- SRC (Proto-oncogene tyrosine-protein kinase Src) activates [this gene product] [SIGNOR; PMID 35468896]
- TLR3 (Toll-like receptor 3) activates [this gene product] [REACH, Sparser, Wang; PMID 28159912]
- TRIM26 (Tripartite motif-containing protein 26) inhibits [this gene product] [SIGNOR; PMID 25763818]
- ZBP1 (Z-DNA-binding protein 1) acts on [this gene product] [KEGG, Macrophage, Wang; PMID 17618271]
- Signalling regulators without a cited paper, each activates [this gene product]: ARAF, BUB1, CAMKK1, DYRK4, EPHA3, IKBKG, MAPKAPK5, PAK1, PRKCZ, PTK6, RPS6KA5, STK16, TGFBR2, TYK2 [Wang]; CDK4, CDK5, CSNK1E, PRKACA, RPS6KA1, RPS6KB1, STK17A, STK40, WEE1 [PhosphoNetworks, Wang]; IKBKE+TBK1 [KEGG-MEDICUS]
- Signalling regulators without a cited paper, each acts on [this gene product]: CAMK2A [iPTMnet]; CDKL2 [PhosphoPoint]
- Signalling regulators without a cited paper, each inhibits [this gene product]: CYLD [Wang]
- E2F1 (Transcription factor E2F1) represses transcription of [this gene product] [ExTRI, GEREDB, NTNU.Curated, Pavlidis2021, TFactS, TRRUST, DoRothEA confidence A; PMID 19826915, 21225257, 22464952, 24535579]
- SP1 (Transcription factor Sp1) induces transcription of [this gene product] [ExTRI, NTNU.Curated; PMID 22307793, 22464952]
- AHR (Aryl hydrocarbon receptor) induces transcription of [this gene product] [Pavlidis2021; PMID 17900530]
- CDH8 (Cadherin-8) induces transcription of [this gene product] [SIGNOR; PMID 17938208]
- IRF4 (Interferon regulatory factor 4) represses transcription of [this gene product] [TRRUST, DoRothEA confidence D; PMID 19955181]
- LYAR (Cell growth-regulating nucleolar protein) represses transcription of [this gene product] [GOA; PMID 31413131]
- MYC (Myc proto-oncogene protein) induces transcription of [this gene product] [DoRothEA-A, HTRI, HTRIdb, RegNetwork, TRED, DoRothEA confidence A; PMID 12695333]
- NRF1 (Nuclear respiratory factor 1) induces transcription of [this gene product] [ExTRI, NTNU.Curated; PMID 22464952]
- SP3 (Transcription factor Sp3) induces transcription of [this gene product] [ExTRI, NTNU.Curated, RegNetwork, TRED, DoRothEA confidence D; PMID 22464952]
- ZNF143 (Zinc finger protein 143) induces transcription of [this gene product] [ExTRI, NTNU.Curated; PMID 11724783]
- sfRNA acts on [this gene product] [ncRDeathDB; PMID 23755934]
- Ubiquitination at Lys70 by TRIM26 [SIGNOR; PMID 25763818]
- Phosphorylation at Thr75 by STK4 [PhosphoSite, REACH, Sparser; PMID 29597279, 31225446, 32174922]
- Ubiquitination at Lys87 by TRIM26 [SIGNOR; PMID 25763818]
- Dephosphorylation at Ser97 by PTEN [SIGNOR; PMID 32394474]
- Phosphorylation at Tyr107 by SRC [SIGNOR; PMID 35468896]
- Phosphorylation at Ser123 by GSK3B [PhosphoSite]; GSK3A [PhosphoSite]; MAP3K8 [PhosphoSite]
- Phosphorylation at Thr135 by PRKDC [PhosphoSite, SIGNOR; PMID 11867762]
- Phosphorylation at Ser173 by MAP3K2 [PhosphoSite, REACH, Sparser; PMID 31871860, 32203193]; MAPK8 [PhosphoSite, RLIMS-P, SIGNOR; PMID 19153595]; TBK1 [PhosphoSite]; GSK3B [PhosphoSite]; GSK3A [PhosphoSite]; MAP3K8 [PhosphoSite]
- Phosphorylation at Ser175 by TBK1 [HPRD, PhosphoNetworks, PhosphoSite]; MAP3K8 [PhosphoSite]
- Phosphorylation at Thr180 by GSK3B [PhosphoSite]; GSK3A [PhosphoSite]; MAP3K8 [PhosphoSite]
- Phosphorylation at Ser188 by MAP3K8 [PhosphoSite]
- Phosphorylation at Thr253 by STK4 [PhosphoSite, REACH, Sparser; PMID 29597279, 31225446, 32174922]
- Phosphorylation at Tyr292 by ABL1 [PhosphoSite, REACH, SIGNOR; PMID 30842273]; ABL2 [PhosphoSite, SIGNOR; PMID 30842273]
- Phosphorylation at Ser385 by IKBKE [BEL-Large-Corpus, KEA, SIGNOR; PMID 14703513, 17526488, 9463386, 15212693, 18440553]; TBK1 [KEA, PhosphoSite, SIGNOR, phosphoELM; PMID 14703513, 17526488, 9463386, 18440553]; AKT3 [PhosphoSite, REACH, Sparser; PMID 31882361, 33710283, 33976210]
- Phosphorylation at Ser386 by TBK1 [PhosphoSite, REACH, SIGNOR, Sparser, phosphoELM; PMID 18440553, 23746807, 27548204, 29800227, 31882361, 33476576, 33976210, 14703513, 17526488]; IKBKE [PhosphoSite, SIGNOR, Sparser, phosphoELM; PMID 18440553, 29800227, 14703513]; SRC [SIGNOR; PMID 35468896]
- Phosphorylation at Ser396 by TBK1 [PhosphoSite, REACH, RLIMS-P, SIGNOR, Sparser; PMID 18440553, 19211767, 20532218, 22750291, 22904301, 24549848, 28159912, 29800227, 33476576, 33640867, 33710283]; IKBKE [PhosphoSite, REACH, SIGNOR, Sparser; PMID 18440553, 20532218, 24722368, 29800227]; IKBKB [PhosphoSite]
- Phosphorylation at Ser398 by TBK1 [PhosphoSite, SIGNOR; PMID 18440553]; IKBKE [PhosphoSite, SIGNOR; PMID 18440553]; IKBKB [PhosphoSite]
- Phosphorylation at Ser402 by TBK1 [PhosphoSite, REACH, SIGNOR; PMID 18440553, 20532218]; IKBKE [PhosphoSite, REACH, SIGNOR; PMID 18440553, 20532218]; IKBKB [PhosphoSite]
- Phosphorylation at Thr404 by TBK1 [PhosphoSite, SIGNOR; PMID 18440553]; IKBKE [SIGNOR; PMID 18440553]; IKBKB [PhosphoSite]
- Phosphorylation at Ser405 by TBK1 [PhosphoSite, SIGNOR; PMID 18440553]; IKBKE [SIGNOR; PMID 18440553]; IKBKB [PhosphoSite]
- Binding partners, no direction known: C7 [KEGG]; CD80 [KEGG]; CD86 [KEGG]; CMPK1 [KEGG]; CXCL11 [KEGG]; CXCL9 [KEGG]; GRIP1 [HPRD, Lit-BM-17, SPIKE; PMID 16362036]; HSP90AA1 [HINT, InnateDB, Lit-BM-17; PMID 16394098, 20628368]; IFNE [KEGG]; IFNK [KEGG]; IFNW1 [KEGG]; [this gene product] [BioGRID, DIP, HINT, HPRD, InnateDB, IntAct; PMID 21782231, 23675467, 23951545, 24016850, 26456228, 27956528, 30770245, 31308089, 18725644, 19416887, 22728658, 23746807, 10082512, 11940575, 14555995, 14555996, 17560375, 17574024, 19854139, 20581830, 20604809, 21596780, 27302953, 32476569, 32726803, 32826280, 34084167, 12473110, 11318879, 16306043, 16641293, 17540767, 18068231, 18272195, 18948594, 19881509, 20418377, 20724660, 21102435, 21278351, 22394562, 24185615, 15841462, 16301520, 19454348, 20403326, 22000020]; IRF5 [HPRD, InnateDB, Macrophage, SPIKE; PMID 11303025, 12138184, 12600985, 16189514]; MBOAT7 [KEGG]; PPIB [HPRD, InnateDB; PMID 15764595]; PRDX1 [HPRD, SPIKE; PMID 16189514]; RIOK3 [InnateDB, IntAct; PMID 24807708]; SERPINB2 [HPRD, SPIKE; PMID 12883638, 16189514]; SGTA [InnateDB, Lit-BM-17; PMID 21988832]; TANK [HINT, InnateDB; PMID 17327220, 21419663]; TRIM21 [BioGRID, HINT, InnateDB; PMID 22479513, 18641315, 19265157]

Intercellular roles and location: intracellular, intracellular intercellular related
SIGNOR pathways: COVID-19 Causal Network; EBV infection; Inflammosome Activation; Innate Immune Response; SARS-CoV ATTACHMENT AND ENTRY; SARS-CoV INFLAMMATORY RESPONSE; SARS-CoV INNATE RESPONSE TO dsRNA; SARS-CoV STRESS GRANULES; Toll like receptors

Target: IRF3
Identifier: Q14653
Protein name: Interferon regulatory factor 3